EC 3.1.4.37: 2',3'-cyclic-nucleotide 3'-phosphodiesterase (BRENDA) (part 2 of 5)
Reaction: nucleoside 2',3'-cyclic phosphate + H2O = Nucleoside 2'-phosphate
Variants in Rattus norvegicus: C231A (CNP1 catalytic fragment mutant, kinetics) [Lee 2001]; C231S (CNP1 catalytic fragment mutant, kinetics) [Lee 2001]; C236A (CNP1 catalytic fragment mutant, kinetics) [Lee 2001]; C236S (CNP1 catalytic fragment mutant, kinetics) [Lee 2001]; C314A (CNP1 catalytic fragment mutant, kinetics) [Lee 2001]; C314S (CNP1 catalytic fragment mutant, kinetics) [Lee 2001]; C397S (CNP1 catalytic fragment mutant, kinetics) [Lee 2001]; H230F (almost inactive CNP1 catalytic fragment mutant with 1000fold lower kcat-value and similar Km-value compared with wild-type CNP1) [Lee 2001]; H230L (almost inactive CNP1 catalytic fragment mutant with 1000fold lower kcat-value and similar Km-value compared with wild-type CNP1) [Lee 2001]; H309F (almost inactive CNP1 catalytic fragment mutant with 1000fold lower kcat-value and similar Km-value compared with wild-type CNP1) [Lee 2001]; H309L (almost inactive CNP1 catalytic fragment mutant with 1000fold lower kcat-value and similar Km-value compared with wild-type CNP1) [Lee 2001]; CNP1: N-terminal deletion mutants, catalytic fragment corresponding to the last C-terminal 250 amino acids [Lee 2001]; M21L (CNP2 mutant) [O'Neill 2000]; S22A (CNP2 mutant with reduced phosphate incorporation) [O'Neill 2000]; S23A (CNP2 mutant) [O'Neill 2000]; S9A (CNP2 mutant with reduced phosphate incorporation) [O'Neill 2000]; S9A/S22A (CNP2 double mutant without phosphate incorporation) [O'Neill 2000]; C-terminal deletion of 13 amino acids of CNP1 leads to an abnormal microtubule distribution in the cell [Bifulco 2002]; H230A/T232A/H309A/T311A (catalytically inactive) [Schwer 2008]; expression of enzyme in yeast can complement growth of strains bearing lethal or temperature-sensitive mutations in the tRNA ligase 3'-end-healing domain [Schwer 2008]; CNP-CF is a CNP1 deletion mutant lacking the first 150 amino acids [Gravel 2009]; generation of truncated enzyme mutants: CNP_20-398, CNP_25-398, CNP_20-420, CNP_20-185, and CNP_179-398, analysis of calmodulin binding activity [Myllykoski 2012a]; generation of inactive mutants truncated after amino acid 164 [Raasakka 2014]
Subunits in Rattus norvegicus: dimer (x * 48000, CNP2, x * 46000, CNP1, SDS-PAGE, under non-reducing conditions, composed of mixed subunits, ratio CNP2/CNP1 ranging from 2:1 in bovine to 1:10 in mouse and rat) [Sprinkle 1989]; monomer (gel filtration) [Sprinkle 1989]; dimer (1* 44000 + 1* 54000, SDS-PAGE) [Vogel 1988]; dimer [Stricker 1994]; x * 46000, major CNP isoenzyme, x * 48000, minor CNP isoenzyme [Bichenkov 2001]; x * 46000, CNP1, x * 48000, CNP2 [Lee 2001, O'Neill 2000, Gravel 2000]; x * 46000, CNP1, x * 48000, CNP2, SDS-PAGE [Cho 2003]; x * 46000, SDS-PAGE [Baburina 2014, Baburina 2015]; x * 46000, phosphorylated mitochondrial enzyme, SDS-PAGE [Azarashvili 2014]
Molecular weight in Rattus norvegicus: 46000 Da (x * 48000, CNP2, x * 46000, CNP1, SDS-PAGE, under non-reducing conditions, composed of mixed subunits, ratio CNP2/CNP1 ranging from 2:1 in bovine to 1:10 in mouse and rat) [Sprinkle 1989]; 48000 Da (x * 48000, CNP2, x * 46000, CNP1, SDS-PAGE, under non-reducing conditions, composed of mixed subunits, ratio CNP2/CNP1 ranging from 2:1 in bovine to 1:10 in mouse and rat) [Sprinkle 1989]; 100000 Da (gel filtration and gel electrophoresis under non reducing conditions, sucrose density gradient centrifugation) [Vogel 1988]; 46000 Da [Stricker 1994]; 49000-51000 Da (antibody column) [Stricker 1994]; 46000 Da (x * 46000, major CNP isoenzyme, x * 48000, minor CNP isoenzyme) [Bichenkov 2001]; 48000 Da (x * 46000, major CNP isoenzyme, x * 48000, minor CNP isoenzyme) [Bichenkov 2001]; 46000 Da (x * 46000, CNP1, x * 48000, CNP2) [Lee 2001, O'Neill 2000, Gravel 2000]; 48000 Da (x * 46000, CNP1, x * 48000, CNP2) [Lee 2001, O'Neill 2000, Gravel 2000]; 46000 Da (x * 46000, CNP1, x * 48000, CNP2, SDS-PAGE) [Cho 2003]; 48000 Da (x * 46000, CNP1, x * 48000, CNP2, SDS-PAGE) [Cho 2003]; 46000 Da (x * 46000, SDS-PAGE) [Baburina 2014]; 46000 Da (x * 46000, phosphorylated mitochondrial enzyme, SDS-PAGE) [Azarashvili 2014]
pH optimum in Rattus norvegicus: 6.1-6.7 [Prohaska 1973]; 6 (assay at) [Lee 2001]; 8-8.3 (assay at) [Rao 2010]
Temperature optimum in Rattus norvegicus: 25-32 °C [Prohaska 1973]; 25 °C (assay at) [Lee 2001]
Thermal stability in Rattus norvegicus: 60 °C (85% loss of activity after 15 min) [Blair 1988]
Stability in Rattus norvegicus: 25 mM citric acid, 50 mM Na2HPO4 buffer, pH 6.2 [Blair 1988]
Storage in Rattus norvegicus: -20°C for at least 1 month or at 4°C for 3 weeks [Blair 1988]
Organic solvents in Rattus norvegicus: Ethanol (at a final concentration up to 4% v/v of the total volume, no effect on CNP1 activity) [Lee 2001]
Crystal structure in Rattus norvegicus: modeling of enzyme N-terminal region and simulation of docking of nucleotides [Stingo 2007]; structure analysis [Raasakka 2014]
Cloning in Rattus norvegicus: subcloning into the Bluescript vector [Gravel 1994]; wild-type and mutant CNP1, expression in Escherichia coli BL21 [Lee 2001]; wild-type and mutant CNP2, expression in 293T human kidney fibroblast cells [O'Neill 2000]; full-length CNP1 and C-terminal deletion mutant, fused to glutathione S-transferase, expression in Escherichia coli JM83, fused to green fluorescent protein, expression in COS-7 cells [Bifulco 2002]; expression with His-tag [Stingo 2007]; expression in Saccharomyces cerevisiae [Schwer 2008]; wild type and mutant CNP proteins are produced in vitro in rabbit reticulocyte lysate in the presence of S-methionine [Gravel 2009]; recombinant expression of His-tagged wild-type full-length enzyme and truncated mutants [Myllykoski 2012a]
Purification in Rattus norvegicus: immunopurification, to homogeneity [Stricker 1994]; recombinant wild-type and mutant CNP1 [Lee 2001]; recombinant CNP1 and C-terminal deletion mutant [Bifulco 2002]; recombinant His-tagged wild-type full-length enzyme and truncated mutants by nickel affinity chromatography and gel filtration or by calmodulin affinity chromatography [Myllykoski 2012a]
Application in Rattus norvegicus: medicine (cells derived from transplanted marrow stromal cells can transform into cells resembling Schwann cells, whereas host-derived glial cells participate in formation of perineural compartments. The chemotactic migration of both host-derived and transplantation-derived cells bearing the enzyme in their plasma membrane may be attracted by stromal derived factor-1alpha produced locally) [Cao 2007]
Names used in Rattus norvegicus: CNP1 [Cho 2003]; CNP2 [Cho 2003]; 2',3'-cyclic nucleotide 3'-phosphodiesterase [Gravel 2009, Kanno 2010, Baburina 2014, Azarashvili 2014, Myllykoski 2012a, Yang 2014, Raasakka 2014, Baburina 2017, Myllykoski 2016, Verrier 2015, Baburina 2015]; CNP [Gravel 2009, Baburina 2015]; CNP1 (isoform) [Gravel 2009]; CNPase [Kanno 2010, Azarashvili 2014, Myllykoski 2012a, Yang 2014, Raasakka 2014, Baburina 2017, Myllykoski 2016, Baburina 2018, Verrier 2015]; 3DMA [Rao 2010]; DGC2 [Rao 2010]; PaAcpH [Rao 2010]; RocR [Rao 2010]; YtqI [Rao 2010]; YybT [Rao 2010]; 2',3'-cyclic nucleotide phosphodiesterase [Baburina 2014]; 2',3'-cyclic nucleotide-3'-phosphodiesterase [Baburina 2018]

Protein in Mus musculus: overview [Sprinkle 1989]; studied in [Carey 1988, Prohaska 1973, Lee 2005, Myllykoski 2010, Yang 2014, Raasakka 2014, Jackson 2019, Jackson 2016]; 2 isoforms: CNP1 and CNP2 [Gravel 2000]; Cnp (P16330) [Myllykoski 2013, Myllykoski 2012b, Myllykoski 2016, Raasakka 2015]; isoform 2 [Myllykoski 2012a]
Reaction and mechanism in Mus musculus: nucleoside 2',3'-cyclic phosphate + H2O = nucleoside 2'-phosphate (during catalytic mechanism, a 2',3'-cyclic nucleotide is converted into a 2'-nucleotide through a nucleophilic attack carried out by an activated water molecule, dinucleotide binding mode, overview) [Myllykoski 2013]; nucleoside 2',3'-cyclic phosphate + H2O = nucleoside 2'-phosphate (catalytic mechanism) [Myllykoski 2012b]
Natural substrates and products in Mus musculus: nucleoside 2',3'-cyclic phosphates + H2O -> ? [Sprinkle 1989]; early stages of myelin formation [Carey 1988]; the cAMP-mediated pathway is part of the molecular mechanisms regulating the expression of CNP1 in oligodendrocytes, roles of AP-2, AP-4 and nuclear factor-1 in the regulation of CNP1 expression [Gravel 2000]; enzyme is involved in mediating process formation in oligodendrocytes [Lee 2005]; nucleoside 2',3'-cyclic phosphate + H2O -> nucleoside 2'-phosphate [Myllykoski 2013, Raasakka 2014, Myllykoski 2012b, Jackson 2019, Myllykoski 2016, Jackson 2016, Raasakka 2015]; 2',3'-cyclic AMP + H2O -> 2'-AMP [Raasakka 2014]; 2',3'-cAMP + H2O -> 2'-AMP [Jackson 2019]; 2',3'-cGMP + H2O -> 2'-GMP [Jackson 2019]
Substrates and products in Mus musculus: 2',3'-cAMP + H2O -> 2'-AMP [Sprinkle 1989, Prohaska 1973, Myllykoski 2016, Jackson 2016, Raasakka 2015]; not: 3',5'-cyclic nucleotides [Sprinkle 1989]; nucleoside 2',3'-cyclic phosphate + H2O -> nucleoside 2'-phosphate [Sprinkle 1989, Carey 1988, Prohaska 1973, Gravel 2000]; 2',3'-cAMP + H2O -> 2'-AMP (the protein consists of two domains: an uncharacterized N-terminal domain with little homology to other proteins, and a C-terminal phosphodiesterase domain. C-terminal tail (22 residues) has no significant effect on the catalytic activity, neither do the first 24 N-terminal residues of the full-length protein. Both the N- and C-terminal domain of recombinant CNPase are folded entities: N-terminal domain has more beta-sheet structure and less alpha-helices than the C-terminal domain) [Myllykoski 2010]; 2',3'-cNADP+ + H2O -> ? [Myllykoski 2013]; 2',3'-cyclic AMP + H2O -> 2'-AMP (substrate and product enzyme binding structures, overview) [Myllykoski 2013]; adenosine 2,3-cyclic phosphorothioate + H2O -> ? (the Sp epimer of 2',3'-cAMPS is a functional substrate for the enzyme, while the Rp epimer is not) [Myllykoski 2013]; nucleoside 2',3'-cyclic phosphate + H2O -> nucleoside 2'-phosphate (dinucleotide binding mode, overview) [Myllykoski 2013]; 2',3'-cyclic AMP + H2O -> 2'-AMP (product binding structure, overview) [Myllykoski 2012b]; 2',3'-cCMP + H2O -> 2'-CMP [Raasakka 2015]; 2',3'-cNADP+ + H2O -> NADP+ [Raasakka 2015]
Metals and ions in Mus musculus: no divalent metals required [Sprinkle 1989]; Mg2+ (assay buffer) [Myllykoski 2010]; sulfate (two sulfate molecules are located in the vicinity of the catalytic site, the active-site sulfate mimics the substrate phosphate group and interacts with all 4 conserved residues of the two HxTx motifs and the two central water molecules in the catalytic site through H-bonds, being also in contact with the backbone carbonyl of Pro320 and bulk solvent. The second sulfate stabilizes the long alpha6-beta5 loop) [Myllykoski 2012b]
Activators (+) in Mus musculus: up-regulation of CNP1 expression by cAMP or its analogues, e.g. dibutyryl-cAMP, in C6 cells transfected with mouse CNP1 gene [Gravel 2000]; no effect on enzyme activity by calmodulin binding [Myllykoski 2012a]
Inhibitors (-) in Mus musculus: no effect on enzyme activity by calmodulin binding [Myllykoski 2012a]
KM in Mus musculus: 0.537 mM for 2',3'-cAMP (full-length protein) [Myllykoski 2010]; 0.553 mM for 2',3'-Cyclic AMP (wild-type enzyme, pH and temperature not specified in the publication) [Myllykoski 2013]; 1.045 mM for 2',3'-Cyclic AMP (mutant V321A, pH and temperature not specified in the publication) [Myllykoski 2013]; 1.055 mM for 2',3'-Cyclic AMP (mutant H230Q, pH and temperature not specified in the publication) [Myllykoski 2013]; 1.192 mM for 2',3'-Cyclic AMP (mutant H309S, pH and temperature not specified in the publication) [Myllykoski 2013]; 1.305 mM for 2',3'-Cyclic AMP (mutant H230S, pH and temperature not specified in the publication) [Myllykoski 2013]; 0.483 mM for 2',3'-cNADP+ (mutant enzyme P225G, pH and temperature not specified in the publication) [Raasakka 2015]; 0.553 mM for 2',3'-cNADP+ (wild type enzyme, pH and temperature not specified in the publication) [Raasakka 2015]; 0.722 mM for 2',3'-cNADP+ (mutant enzyme P296G, pH and temperature not specified in the publication) [Raasakka 2015]; 1.045 mM for 2',3'-cNADP+ (mutant enzyme V321A, pH and temperature not specified in the publication) [Raasakka 2015]; 1.055 mM for 2',3'-cNADP+ (mutant enzyme H230Q, pH and temperature not specified in the publication) [Raasakka 2015]; 1.192 mM for 2',3'-cNADP+ (mutant enzyme H309S, pH and temperature not specified in the publication) [Raasakka 2015]; 1.305 mM for 2',3'-cNADP+ (mutant enzyme H230S, pH and temperature not specified in the publication) [Raasakka 2015]; 1.385 mM for 2',3'-cNADP+ (mutant enzyme Y168S, pH and temperature not specified in the publication) [Raasakka 2015]; 1.879 mM for 2',3'-cNADP+ (mutant enzyme Y168A, pH and temperature not specified in the publication) [Raasakka 2015]; 2.192 mM for 2',3'-cNADP+ (mutant enzyme R307Q, pH and temperature not specified in the publication) [Raasakka 2015]; 3.788 mM for 2',3'-cNADP+ (mutant enzyme F235L, pH and temperature not specified in the publication) [Raasakka 2015]; 6.253 mM for 2',3'-cNADP+ (mutant enzyme F235A, pH and temperature not specified in the publication) [Raasakka 2015]; 39.648 mM for 2',3'-cNADP+ (mutant enzyme T232A, pH and temperature not specified in the publication) [Raasakka 2015]
kcat in Mus musculus: 118 s-1 for 2',3'-cAMP (full-length protein) [Myllykoski 2010]; 14 s-1 for 2',3'-Cyclic AMP (mutant H230S, pH and temperature not specified in the publication) [Myllykoski 2013]; 21 s-1 for 2',3'-Cyclic AMP (mutant H309S, pH and temperature not specified in the publication) [Myllykoski 2013]; 24 s-1 for 2',3'-Cyclic AMP (mutant H230Q, pH and temperature not specified in the publication) [Myllykoski 2013]; 732 s-1 for 2',3'-Cyclic AMP (mutant V321A, pH and temperature not specified in the publication) [Myllykoski 2013]; 940 s-1 for 2',3'-Cyclic AMP (wild-type enzyme, pH and temperature not specified in the publication) [Myllykoski 2013]; 14 s-1 for 2',3'-cNADP+ (mutant enzyme H230S, pH and temperature not specified in the publication) [Raasakka 2015]; 21 s-1 for 2',3'-cNADP+ (mutant enzyme H309S, pH and temperature not specified in the publication) [Raasakka 2015]; 24 s-1 for 2',3'-cNADP+ (mutant enzyme H230Q, pH and temperature not specified in the publication) [Raasakka 2015]; 183 s-1 for 2',3'-cNADP+ (mutant enzyme F235A, pH and temperature not specified in the publication) [Raasakka 2015]; 221 s-1 for 2',3'-cNADP+ (mutant enzyme F235L, pH and temperature not specified in the publication) [Raasakka 2015]; 231 s-1 for 2',3'-cNADP+ (mutant enzyme T232A, pH and temperature not specified in the publication) [Raasakka 2015]; 237 s-1 for 2',3'-cNADP+ (mutant enzyme Y168A, pH and temperature not specified in the publication) [Raasakka 2015]; 732 s-1 for 2',3'-cNADP+ (mutant enzyme V321A, pH and temperature not specified in the publication) [Raasakka 2015]; 887 s-1 for 2',3'-cNADP+ (mutant enzyme Y168S, pH and temperature not specified in the publication) [Raasakka 2015]; 940 s-1 for 2',3'-cNADP+ (wild type enzyme, pH and temperature not specified in the publication) [Raasakka 2015]; 1182 s-1 for 2',3'-cNADP+ (mutant enzyme R307Q, pH and temperature not specified in the publication) [Raasakka 2015]; 1332 s-1 for 2',3'-cNADP+ (mutant enzyme P296G, pH and temperature not specified in the publication) [Raasakka 2015]; 1420 s-1 for 2',3'-cNADP+ (mutant enzyme P225G, pH and temperature not specified in the publication) [Raasakka 2015]
kcat/KM in Mus musculus: 220 mM-1 s-1 for 2',3'-cAMP (full-length protein) [Myllykoski 2010]; 10 mM-1 s-1 for 2',3'-Cyclic AMP (mutant H230S, pH and temperature not specified in the publication) [Myllykoski 2013]; 20 mM-1 s-1 for 2',3'-Cyclic AMP (mutant H230Q, pH and temperature not specified in the publication) [Myllykoski 2013]; 20 mM-1 s-1 for 2',3'-Cyclic AMP (mutant H309S, pH and temperature not specified in the publication) [Myllykoski 2013]; 700 mM-1 s-1 for 2',3'-Cyclic AMP (mutant V321A, pH and temperature not specified in the publication) [Myllykoski 2013]; 1700 mM-1 s-1 for 2',3'-Cyclic AMP (wild-type enzyme, pH and temperature not specified in the publication) [Myllykoski 2013]; 10 mM-1 s-1 for 2',3'-cNADP+ (Kcat_Km less than 10 1/sec*mM, mutant enzyme T232A, pH and temperature not specified in the publication) [Raasakka 2015]; 10 mM-1 s-1 for 2',3'-cNADP+ (mutant enzyme H230S, pH and temperature not specified in the publication) [Raasakka 2015]; 20 mM-1 s-1 for 2',3'-cNADP+ (mutant enzyme H230Q, pH and temperature not specified in the publication) [Raasakka 2015]; 20 mM-1 s-1 for 2',3'-cNADP+ (mutant enzyme H309S, pH and temperature not specified in the publication) [Raasakka 2015]; 30 mM-1 s-1 for 2',3'-cNADP+ (mutant enzyme F235A, pH and temperature not specified in the publication) [Raasakka 2015]; 60 mM-1 s-1 for 2',3'-cNADP+ (mutant enzyme F235L, pH and temperature not specified in the publication) [Raasakka 2015]; 130 mM-1 s-1 for 2',3'-cNADP+ (mutant enzyme Y168A, pH and temperature not specified in the publication) [Raasakka 2015]; 540 mM-1 s-1 for 2',3'-cNADP+ (mutant enzyme R307Q, pH and temperature not specified in the publication) [Raasakka 2015]; 640 mM-1 s-1 for 2',3'-cNADP+ (mutant enzyme Y168S, pH and temperature not specified in the publication) [Raasakka 2015]; 700 mM-1 s-1 for 2',3'-cNADP+ (mutant enzyme V321A, pH and temperature not specified in the publication) [Raasakka 2015]; 1700 mM-1 s-1 for 2',3'-cNADP+ (wild type enzyme, pH and temperature not specified in the publication) [Raasakka 2015]; 1730 mM-1 s-1 for 2',3'-cNADP+ (mutant enzyme P296G, pH and temperature not specified in the publication) [Raasakka 2015]; 2940 mM-1 s-1 for 2',3'-cNADP+ (mutant enzyme P225G, pH and temperature not specified in the publication) [Raasakka 2015]
Specific activity in Mus musculus: 800-2000 µmol/min/mg [Sprinkle 1989]
Function in Mus musculus: evolution (the enzyme is a unique member of the 2H phosphoesterase family. 2H phosphoesterases differ in their respective reaction mechanisms despite the conserved catalytic residues. The HxS/Tx motifs of the catalytic phosphodiesterase domain are conserved throughout species, domains structure comparison, overview. Conservation of ligand-binding residues) [Myllykoski 2013]; the enzyme shows an open/close motion of the beta5-alpha7 loop linked to the reaction. The two domains of the enzyme form an elongated molecule. The active site includes the two HxTx motifs on beta strands beta2 and beta5, between which lie four water molecules, forming the bottom of the active site. The N-terminus of helix alpha7, which is unique for the enzyme in the 2H family, plays a role during the reaction indicating that 2H phosphoesterases differ in their respective reaction mechanisms despite the conserved catalytic residues [Myllykoski 2013]; role for the N-terminal domain of the enzyme in mediating multiple molecular interactions, molecular modeling, overview [Myllykoski 2012a]; malfunction (inducible nitric oxide synthase, IL-1beta, TNF-alpha, reactive oxygen species and nitric oxide are significantly upregulated in activated BV-2 cells with CNPase enzyme knockdown. siRNA knockdown of the enzyme increases microglia migration, on the other hand, microglial cells appear to be arrested at G1 phase) [Yang 2014]; physiological function (the enzyme encoding gene may play an important role as a putative anti-inflammatory gene both in normal and injured brain) [Yang 2014]; evolution (the catalytic domain is composed of about 240 amino acids, is highly conserved in mammals, and is present in all identified enzymes throughout different organisms) [Raasakka 2014]; malfunction (a C-terminally truncated variant of CNPase, as well as a mutant unable to membrane-associate, are affected in oligodendrocyte process outgrowth, formation and branching) [Raasakka 2014]; structure of the 2'-cyclic AM-bound enzyme active site and its catalytic mechanism, overview [Raasakka 2014]; physiological function (in early stages of myelination, the enzyme is essential in oligodendrocyte process formation and branching, as well as for oligodendrocyte process outgrowth via its membrane association, as well as its ability to interact with the cytoskeleton. The role of CNPase after active myelination is related to axonal maintenance. Accumulation of 2',3'-cAMP is found in very young CNPase-deficient mice used to study traumatic brain injury, which develops post-traumatic axonal degeneration similar to that of older CNPase-deficient mice that do not experience brain trauma) [Raasakka 2014]
Function in Mus musculus: evolution (the enzyme is a unique member of the 2H phosphoesterase family. Large differences in the active-site vicinity are observed when comparing more distant members of the 2H family) [Myllykoski 2012b]; binding mode of nucleotide ligands in the active site, structure-function analysis, catalytic mechanism, overview. Flexible loops might play roles in substrate recognition. The enzyme's N-terminal domain is involved in RNA binding and dimerization [Myllykoski 2012b]; physiological function (the enzyme interacts with microtubules and promotes tubulin polymerization) [Myllykoski 2016]; malfunction (enzyme deletion attenuates ischemia-reperfusion-induced acute kidney injury, in part by accelerating autophagy with targeted removal of damaged mitochondria) [Jackson 2016]
Expression in Mus musculus: up-regulated (markedly enhanced enzyme expression, CNPase protein and mRNA expression, in microglia after activation by lipopolysaccharide treatment) [Yang 2014]; up-regulated (enzyme expression is upregulated in activated microglia as a response to brain injury) [Myllykoski 2016]
Localisation in Mus musculus: membrane (myelin membranes) [Sprinkle 1989]; membrane (single and double-unit membrane, from non-compact regions of myelin) [Carey 1988]; membrane [Myllykoski 2012a, Myllykoski 2016]
Source tissue in Mus musculus: brain [Sprinkle 1989, Carey 1988, Prohaska 1973, Raasakka 2014]; central nervous system [Sprinkle 1989, Myllykoski 2016, Raasakka 2015]; variety of cultured cells and cell lines [Sprinkle 1989]; oligodendrocyte [Sprinkle 1989, Carey 1988]; Schwann cell [Sprinkle 1989, Myllykoski 2016]; glial cell (neonatal mouse brain cells) [Carey 1988]; myelin sheath [Myllykoski 2010, Myllykoski 2016]; dorsal root ganglion (DRG explant cultures) [Myllykoski 2012a]; BV-2 cell [Yang 2014]; microglia [Yang 2014, Myllykoski 2016]; myelin membrane (the enzyme is one of the most abundant proteins in CNS myelin) [Raasakka 2014]; peripheral nervous system [Raasakka 2014]; myelin membrane (a highly abundant membrane-associated enzyme in the myelin sheath of the vertebrate nervous system) [Myllykoski 2012b]; kidney [Jackson 2019, Jackson 2016]; adrenal gland [Myllykoski 2016]; heart [Myllykoski 2016]; lung [Myllykoski 2016]; spleen [Myllykoski 2016]; testis [Myllykoski 2016]; thymus [Myllykoski 2016]
Variants in Mus musculus: CNP1 promoter deletion and replacement mutants, effect on the stimulatory effect of cAMP on CNP1 gene expression [Gravel 2000]; enzyme overexpression induces dramatic morphology changes in both glial and nonglial cells, resulting in microtubule and F-actin reorganization and formation of branched processes. Cultured oligodendrocytes from enzyme-deficient mice extend smaller outgrowths with less arborized processes [Lee 2005]; H230Q (site-directed mutagenesis, the mutation of the active site residue highly reduces the enzyme activity compared to the wild-type enzyme) [Myllykoski 2013]; H230Q/H309Q (site-directed mutagenesis, the mutation of the active site residue completely abolishes enzyme activity compared to the wild-type enzyme) [Myllykoski 2013]; H230S (site-directed mutagenesis, the mutation of the active site residue highly reduces enzyme activity compared to the wild-type enzyme) [Myllykoski 2013]; H309Q (site-directed mutagenesis, the mutation of the active site residue highly reduces enzyme activity compared to the wild-type enzyme) [Myllykoski 2013]; H309S (site-directed mutagenesis, the mutation of the active site residue completely abolishes enzyme activity compared to the wild-type enzyme) [Myllykoski 2013]; V321A (site-directed mutagenesis, Val321 stacks against the substrate adenine ring, the mutation does not affect kcat significantly but doubles Km, indicating a functional active site but slightly compromised substrate binding) [Myllykoski 2013]; enzyme knockdown by siRNA knockdown of CNPase in BV-2 cells [Yang 2014]; F235A (the mutant shows near-complete catalytic inactivation) [Raasakka 2015]; F235L (the mutant shows near-complete catalytic inactivation) [Raasakka 2015]; H230Q (inactive) [Raasakka 2015]; H230Q/H309Q (inactive) [Raasakka 2015]; H230S (inactive) [Raasakka 2015]; H309Q (inactive) [Raasakka 2015]; H309S (the mutant shows strongly reduced activity compared to the wild type enzyme) [Raasakka 2015]; P225G (the mutant shows increased activity compared to the wild type enzyme) [Raasakka 2015]; P296G (the mutant shows slightly increased activity compared to the wild type enzyme) [Raasakka 2015]; R307Q (the mutant shows reduced activity compared to the wild type enzyme) [Raasakka 2015]; T232A (the mutant shows near-complete catalytic inactivation) [Raasakka 2015]; T311A (the mutant shows near-complete catalytic inactivation) [Raasakka 2015]; V321A (the mutant shows reduced activity compared to the wild type enzyme) [Raasakka 2015]
Variants in Mus musculus: Y168A (the mutant shows near-complete catalytic inactivation) [Raasakka 2015]; Y168S (the mutant shows reduced activity compared to the wild type enzyme) [Raasakka 2015]
Subunits in Mus musculus: dimer (x * 48000, CNP2, x * 46000, CNP1, SDS-PAGE, under non-reducing conditions, composed of mixed subunits, ratio CNP2/CNP1 ranging from 2:1 in bovine to 1:10 in mouse and rat) [Sprinkle 1989]; monomer (gel filtration) [Sprinkle 1989]; enzyme interacts with tubulin, binding preferentially to tubulin heterodimers and inducing assembly of mircotubulues by cooperation with tubulin [Lee 2005]; x * 26700, SDS-PAGE, C-terminal domain. x * 45200, SDS-PAGE, full-length CNPase [Myllykoski 2010]; the two domains of the enzyme form an elongated molecule, three-dimensional model of full-length enzyme, overveiw [Myllykoski 2013]; monomer or dimer (monomer-dimer equilibrium for full-length enzyme, dimerization is possibly mediated by the N-terminal domain) [Myllykoski 2012b]
Molecular weight in Mus musculus: 46000 Da (x * 48000, CNP2, x * 46000, CNP1, SDS-PAGE, under non-reducing conditions, composed of mixed subunits, ratio CNP2/CNP1 ranging from 2:1 in bovine to 1:10 in mouse and rat) [Sprinkle 1989]; 48000 Da (x * 48000, CNP2, x * 46000, CNP1, SDS-PAGE, under non-reducing conditions, composed of mixed subunits, ratio CNP2/CNP1 ranging from 2:1 in bovine to 1:10 in mouse and rat) [Sprinkle 1989]; 26700 Da (x * 26700, SDS-PAGE, C-terminal domain. x * 45200, SDS-PAGE, full-length CNPase) [Myllykoski 2010]; 45200 Da (x * 26700, SDS-PAGE, C-terminal domain. x * 45200, SDS-PAGE, full-length CNPase) [Myllykoski 2010]; 44000 Da (monomeric enzyme, light scattering and refractive index) [Myllykoski 2012b]; 78000 Da (dimeric enzyme, light scattering and refractive index) [Myllykoski 2012b]
pH stability in Mus musculus: 5.5 (in pH 5.5 and in the presence of 500 mM NaCl, CNPase is much more stable than at neutral pH with lower salt content) [Myllykoski 2010]
Thermal stability in Mus musculus: 65-75 °C (increase in the melting temperature induced by both pH 5.5 and high salt concentration. At pH 5.5, without NaCl: ca. 68°C and with 500 mM NaCl: ca. 75°C. At pH 7.5 without NaCl and with 500 mM NaCl: ca. 70°C) [Myllykoski 2010]; 58 °C (melting temperature) [Raasakka 2015]
Storage in Mus musculus: 4°C, for weeks [Myllykoski 2010]

References:
[Sprinkle 1989] Sprinkle, T.J. 2'3'-cyclic nucleotide 3'-phosphodiesterase, an oligodendrocyte-Schwann cell and myelin-associated enzyme of the nervous system (1989), CRC Crit. Rev. Clin. Neurobiol., 4, 235-301.
[Vogel 1988] Vogel, U.S.; Thompson, R.J. Molecular structure, localization, and possible functions of the myelin-associated enzyme 2,3-cyclic nucleotide 3-phosphodiesterase (1988), J. Neurochem., 50, 1667-1677.
[Carey 1988] Carey, E.M.; Reynolds, R.; Herschkowitz, N. Expression of 2'3'-cyclic nucleotide 3'-phosphohydrolase and myelin basic protein, and formation of oligodendrocytes in mixed glial cultures maintained in a defined medium (1988), Biochem. Soc. Trans., 16, 900-901.
[Blair 1988] Blair, G.E.; Sawecka, J.; Griffiths, S.A.; Blair Zajdel, M.E. Biosynthesis of 2',3'-cyclic nucleotide 3'-phosphodiesterase (Wolfgram proteins) in rat brain and glioma cells (1988), Biochem. Soc. Trans., 16, 212-213.
[Prohaska 1973] Prohaska, J.R.; Clark, D.A.; Wells, W.W. Improved rapidity and precision in the determination of brain 2',3'-cyclic nucleotide 3-phosphohydrolase (1973), Anal. Biochem., 56, 275-282.
[Stricker 1994] Stricker, R.; Lottspeich, F.; Reiser, G. The myelin protein CNP (2',3'-cyclic nucleotide 3'-phosphodiesterase): Immunoaffinity purification of CNP from pig and rat brain using a monoclonal antibody and phosphorylation of CNP by cyclic nucleotide-dependent protein kinases (1994), Biol. Chem. Hoppe-Seyler, 375, 205-209.
[Gravel 1994] Gravel, M.; DeAngelis, D.; Braun, P.E. Molecular cloning and characterization of rat brain 2',3'-phosphodiesterase isoform 2 (1994), J. Neurosci. Res., 38, 243-247.
[Bichenkov 2001] Bichenkov, E.; Ellingson, J.S. Ethanol exerts different effects on myelin basic protein and 2',3'-cyclic nucleotide 3'-phosphodiesterase expression in differentiating CG-4 oligodendrocytes (2001), Brain Res. Dev. Brain Res., 128, 9-16.
[Lee 2001] Lee, J.; Gravel, M.; Gao, E.; O'Neill, R.C.; Braun, P.E. Identification of essential residues in 2',3'-cyclic nucleotide 3'-phosphodiesterase. Chemical modification and site-directed mutagenesis to investigate the role of cysteine and histidine residues in enzymatic activity (2001), J. Biol. Chem., 276, 14804-14813.
[O'Neill 2000] O'Neill, R.C.; Braun, P.E. Selective synthesis of 2',3'-cyclic nucleotide 3'-phosphodiesterase isoform 2 and identification of specifically phosphorylated serine residues (2000), J. Neurochem., 74, 540-546.
[Gravel 2000] Gravel, M.; Gao, E.; Hervouet-Zeiber, C.; Parsons, V.; Braun, P.E. Transcriptional regulation of 2',3'-cyclic nucleotide 3'-phosphodiesterase gene expression by cyclic AMP in C6 cells (2000), J. Neurochem., 75, 1940-1950.
[Cho 2003] Cho, S.J.; Jung, J.S.; Jin, I.; Moon, I.S. 2', 3'-cyclic nucleotide 3'-phosphodiesterase is expressed in dissociated rat cerebellar cells and included in the postsynaptic density fraction (2003), Mol. Cells, 16, 128-135.
[Bifulco 2002] Bifulco, M.; Laezza, C.; Stingo, S.; Wolff, J. 2',3'-Cyclic nucleotide 3'-phosphodiesterase: A membrane-bound, microtubule-associated protein and membrane anchor for tubulin (2002), Proc. Natl. Acad. Sci. USA, 99, 1807-1812.
[Lee 2005] Lee, J.; Gravel, M.; Zhang, R.; Thibault, P.; Braun, P.E. Process outgrowth in oligodendrocytes is mediated by CNP, a novel microtubule assembly myelin protein (2005), J. Cell Biol., 170, 661-673.
[Stingo 2007] Stingo, S.; Masullo, M.; Polverini, E.; Laezza, C.; Ruggiero, I.; Arcone, R.; Ruozi, E.; Dal Piaz, F.; Malfitano, A.M.; DUrsi, A.M.; Bifulco, M. The N-terminal domain of 2,3-cyclic nucleotide 3-phosphodiesterase harbors a GTP/ATP binding site (2007), Chem. Biol. Drug Des., 70, 502-510.
[Cao 2007] Cao, Q.; Ding, P.; Lu, J.; Dheen, S.T.; Moochhala, S.; Ling, E.A. 2',3'-Cyclic nucleotide 3'-phosphodiesterase cells derived from transplanted marrow stromal cells and host tissue contribute to perineurial compartment formation in injured rat spinal cord (2007), J. Neurosci. Res., 85, 116-130.
[Schwer 2008] Schwer, B.; Aronova, A.; Ramirez, A.; Braun, P.; Shuman, S. Mammalian 2,3 cyclic nucleotide phosphodiesterase (CNP) can function as a tRNA splicing enzyme in vivo (2008), RNA, 14, 204-210.
[Gravel 2009] Gravel, M.; Robert, F.; Kottis, V.; Gallouzi, I.E.; Pelletier, J.; Braun, P.E. 2,3-Cyclic nucleotide 3-phosphodiesterase: a novel RNA-binding protein that inhibits protein synthesis (2009), J. Neurosci. Res., 87, 1069-1079.
[Myllykoski 2010] Myllykoski, M.; Kursula, P. Expression, purification, and initial characterization of different domains of recombinant mouse 2',3'-cyclic nucleotide 3'-phosphodiesterase, an enigmatic enzyme from the myelin sheath (2010), BMC Res. Notes, 3, 12.
[Kanno 2010] Kanno, T.; Kurotaki, T.; Yamada, N.; Yamashita, K.; Wako, Y.; Tsuchitani, M. Activity of 2',3'-cyclic nucleotide 3'-phosphodiesterase (CNPase) in spinal cord with spongy change induced by a single oral dose of aniline in rats (2010), Toxicol. Pathol., 38, 359-365.
[Rao 2010] Rao, F.; Qi, Y.; Murugan, E.; Pasunooti, S.; Ji, Q. 2',3'-cAMP hydrolysis by metal-dependent phosphodiesterases containing DHH, EAL, and HD domains is non-specific: implications for PDE screening (2010), Biochem. Biophys. Res. Commun., 398, 500-505.
[Baburina 2014] Baburina, Y.L.; Gordeeva, A.E.; Moshkov, D.A.; Krestinina, O.V.; Azarashvili, A.A.; Odinokova, I.V.; Azarashvili, T.S. Interaction of myelin basic protein and 2',3'-cyclic nucleotide phosphodiesterase with mitochondria (2014), Biochemistry (Moscow), 79, 555-565.
[Azarashvili 2014] Azarashvili, T.; Krestinina, O.; Galvita, A.; Grachev, D.; Baburina, Y.; Stricker, R.; Reiser, G. Identification of phosphorylated form of 2, 3-cyclic nucleotide 3-phosphodiesterase (CNPase) as 46kDa phosphoprotein in brain non-synaptic mitochondria overloaded by calcium (2014), J. Bioenerg. Biomembr., 46, 135-145.
[Myllykoski 2013] Myllykoski, M.; Raasakka, A.; Lehtimaeki, M.; Han, H.; Kursula, I.; Kursula, P. Crystallographic analysis of the reaction cycle of 2',3'-cyclic nucleotide 3'-phosphodiesterase, a unique member of the 2H phosphoesterase family (2013), J. Mol. Biol., 425, 4307-4322.
[Myllykoski 2012a] Myllykoski, M.; Itoh, K.; Kangas, S.M.; Heape, A.M.; Kang, S.U.; Lubec, G.; Kursula, I.; Kursula, P. The N-terminal domain of the myelin enzyme 2',3'-cyclic nucleotide 3'-phosphodiesterase: direct molecular interaction with the calcium sensor calmodulin (2012), J. Neurochem., 123, 515-524.
[Yang 2014] Yang, L.; Kan, E.M.; Lu, J.; Wu, C.; Ling, E.A. Expression of 2',3'-cyclic nucleotide 3'-phosphodiesterase (CNPase) and its roles in activated microglia in vivo and in vitro (2014), J. Neuroinflammation, 11, 148.
[Raasakka 2014] Raasakka, A.; Kursula, P. The myelin membrane-associated enzyme 2',3'-cyclic nucleotide 3'-phosphodiesterase: on a highway to structure and function (2014), Neurosci. Bull., 30, 956-966.
[Myllykoski 2012b] Myllykoski, M.; Raasakka, A.; Han, H.; Kursula, P. Myelin 2',3'-cyclic nucleotide 3'-phosphodiesterase: active-site ligand binding and molecular conformation (2012), PLoS ONE, 7, e32336.
[Jackson 2019] Jackson, E.K.; Mi, Z.; Janesko-Feldman, K.; Jackson, T.C.; Kochanek, P.M. 2',3'-cGMP exists in vivo and comprises a 2',3'-cGMP-guanosine pathway (2019), Am. J. Physiol. Regul. Integr. Comp. Physiol., 316, R783-R790 .
[Baburina 2017] Baburina, Y.; Odinokova, I.; Azarashvili, T.; Akatov, V.; Lemasters, J.J.; Krestinina, O. 2',3'-Cyclic nucleotide 3'-phosphodiesterase as a messenger of protection of the mitochondrial function during melatonin treatment in aging (2017), Biochim. Biophys. Acta, 1859, 94-103 .
[Myllykoski 2016] Myllykoski, M.; Seidel, L.; Muruganandam, G.; Raasakka, A.; Torda, A.E.; Kursula, P. Structural and functional evolution of 2',3'-cyclic nucleotide 3'-phosphodiesterase (2016), Brain Res., 1641, 64-78 .
[Baburina 2018] Baburina, Y.; Odinokova, I.; Azarashvili, T.; Akatov, V.; Sotnikova, L.; Krestinina, O. Possible involvement of 2',3'-cyclic nucleotide-3'-phosphodiesterase in the protein phosphorylation-mediated regulation of the permeability transition pore (2018), Int. J. Mol. Sci., 19, E3499 .
[Jackson 2016] Jackson, E.K.; Menshikova, E.V.; Mi, Z.; Verrier, J.D.; Bansal, R.; Janesko-Feldman, K.; Jackson, T.C.; Kochanek, P.M. Renal 2',3'-cyclic nucleotide 3'-phosphodiesterase is an important determinant of AKI severity after ischemia-reperfusion (2016), J. Am. Soc. Nephrol., 27, 2069-2081 .
[Verrier 2015] Verrier, J.D.; Kochanek, P.M.; Jackson, E.K. Schwann cells metabolize extracellular 2',3'-cAMP to 2'-AMP (2015), J. Pharmacol. Exp. Ther., 354, 175-183 .
[Baburina 2015] Baburina, Y.; Azarashvili, T.; Grachev, D.; Krestinina, O.; Galvita, A.; Stricker, R.; Reiser, G. Mitochondrial 2',3'-cyclic nucleotide 3'-phosphodiesterase (CNP) interacts with mPTP modulators and functional complexes (I-V) coupled with release of apoptotic factors (2015), Neurochem. Int., 90, 46-55 .
[Raasakka 2015] Raasakka, A.; Myllykoski, M.; Laulumaa, S.; Lehtimaeki, M.; Haertlein, M.; Moulin, M.; Kursula, I.; Kursula, P. Determinants of ligand binding and catalytic activity in the myelin enzyme 2,3-cyclic nucleotide 3-phosphodiesterase (2015), Sci. Rep., 5, 16520 .